2,2',5-trichlorobiphenyl
Homo sapiens, Comparative Toxicogenomics Database, MeSH C078449

2,2',5-trichlorobiphenyl analog results in increased activity of protein:
- NR1I3 (PMID 26231822)

2,2',5-trichlorobiphenyl results in increased activity of protein:
- NR1I3 (PMID 26231822)
